Pathway: hydrogen sulfide biosynthesis
Organism: Brucella suis (strain ATCC 23445 / NCTC 10510)

Class: Sulfur metabolism

Sub-pathway: sulfite from sulfate
Step 1 of 3: Sulfate adenylyltransferase subunit 2, gene cysD (BSUIS_A0193), UniProt B0CJ51, EC 2.7.7.4
  sulfate + ATP + H(+) = adenosine 5'-phosphosulfate + diphosphate [RHEA:18133]
  Function: With CysN forms the ATP sulfurylase (ATPS) that catalyzes the adenylation of sulfate producing adenosine 5'-phosphosulfate (APS) and diphosphate, the first enzymatic step in sulfur assimilation pathway. APS synthesis involves the formation of a high-energy phosphoric-sulfuric acid anhydride bond driven by GTP hydrolysis by CysN coupled to ATP hydrolysis by CysD.
  Evidence for the pathway: by sequence model
